Triclabendazole (USAN/INN)
KEGG drug D07364
Also called: Egaten (TN); Fasinex (TN)

## Properties
Formula: C14H9Cl3N2OS
Exact mass: 357.9501
Mol weight: 359.66

## Efficacy
Anthelmintic

## Diseases
Fascioliasis

## Classification
Anatomical Therapeutic Chemical (ATC) classification > P ANTIPARASITIC PRODUCTS, INSECTICIDES AND REPELLENTS > P02 ANTHELMINTICS > P02B ANTITREMATODALS > P02BX Other antitrematodal agents > P02BX04 Triclabendazole
USP drug classification > Antiparasitics > Anthelmintics > Triclabendazole
Antimicrobials > Antiparasitics > Antitrematodal agents > Others
New drug approvals in the USA [br08319.html] > New molecular entities and new therapeutic biological products
New drug approvals in the USA, Europe and Japan [br08328.html] > Approval dates by FDA, EMA and PMDA

## Comment
Benzimidazole derivative
veterinary medicine
ATC code: P02BX04
Product: D07364<US>

## Cross-references
CAS: 68786-66-3
PubChem: 51091701
PDB-CCD: JA9[PDBj]
LigandBox: D07364
NIKKAJI: J126.317J
